Eosinophil peroxidase (gene EPX, UniProt P11678, HMDBP00285, locus 17q23.1); also called EPO, Eosinophil peroxidase heavy chain, Eosinophil peroxidase light chain

Organism: Homo sapiens
EC: 1.11.1.7
Location: Cytoplasmic granule
General function: Involved in peroxidase activity
Specific function: Mediates tyrosine nitration of secondary granule proteins in mature resting eosinophils. Shows significant inhibitory activity towards Mycobacterium tuberculosis H37Rv by inducing bacterial fragmentation and lysis.
Domains: An_peroxidase (PF03098)

Reactions
phenolic donor + Hydrogen peroxide = phenoxyl radical of the donor + Water (experimental data)

Pathways
Asthma (map05310)

Associated metabolites
Calcium; Heme; Fe2+; Hydrogen peroxide; L-Phenylalanine; Formaldehyde; Methanol; Water; 4-Coumaryl alcohol; 2-Phenylacetamide; Melatonin (PMID 18516076)

Gene Ontology
Biological process: hydrogen peroxide catabolic process
Function: ion binding; cation binding; metal ion binding; binding; transition metal ion binding; iron ion binding; antioxidant activity; heme binding; peroxidase activity
Molecular function: metal ion binding; heme binding; peroxidase activity
Process: metabolic process; oxidation reduction; response to stimulus; response to stress; response to oxidative stress

References
PMID 2550461, PMID 2541222, PMID 10358043, PMID 12540536, PMID 18694936, PMID 7809065, PMID 14657871